# CGS 21680
Type: synthetic organic

Targets:
1. A1 receptor [Adora1] (agonist; pKi 5.7; rat)
2. A1 receptor [ADORA1] (agonist, full agonist; pKi 5.8-6.4; human; PMID 15476669, 16518376)
3. A2A receptor [Adora2a] (agonist, selective; pKi 7.7; rat)
4. A2A receptor [ADORA2A] (agonist, full agonist, selective; pKi 6.7-8.1; human; PMID 15476669, 16020631, 9459566, 15267242, 7775460, 9920286, 9179373, 16518376)
5. A2B receptor [Adora2b] (agonist, selective; pKi 5.0; rat)
6. A2B receptor [ADORA2B] (agonist, full agonist, selective; pKi 3.4-5.0; human; PMID 10496952, 11093773, 16518376)
7. A3 receptor [Adora3] (agonist, selective; pKi 6.2; rat)
8. A3 receptor [ADORA3] (agonist, full agonist, selective; pKi 6.0-7.2; human; PMID 15476669, 9459566, 10779381, 15267242, 16518376)